Kinetic measurements of one enzymatic reaction
Escherichia coli: homoserine O-succinyltransferase (EC 2.3.1.46), metAS (P07623). Source: Enzyme-catalyzed acylation of homoserine: mechanistic characterization of the Escherichia coli metA-encoded homoserine transsuccinylase (PMID 10572016).
  forward direction; rate law Michaelis-Menten; recombinant; pH 7.5, 25 °C; kcat/Km(3-Aminopropanol) 6.7 M^-1 s^-1, kcat 0.13 ± 0.06 s^-1, Km(3-Aminopropanol) 0.02 ± 0.013 M

Reaction: Succinyl-CoA + 3-Aminopropanol <-> Coenzyme A + 4-(3-Aminopropoxy)-4-oxobutanoic acid (SABIO-RK)